fluridone
Mus musculus, Comparative Toxicogenomics Database, MeSH C013351

Interactions in context:
- fluridone inhibits the reaction [Zymosan results in increased expression of CCL2 protein] (PMID 24211328)
